ZDB-PUB-200403-48
GO-CAM causal activity model. Organism: Danio rerio.
Gene products: jam2a, mymk

Activities:
1. activity of mymk [PMID 32165147]
   part of: regulation of skeletal muscle fiber development [PMID 32165147]
2. activity of jam2a [PMID 32165147]
   part of: regulation of skeletal muscle fiber development [PMID 32165147]